9-mercaptodesthiobiotin (cpd24584) in ModelSEED biochemistry

formula C10H17N2O3S, charge -1, mass 246.0; SMILES O=C([O-])CCCCCC1NC(=O)NC1CS; InChIKey ZARFDBYKHCOTRH-UHFFFAOYSA-M

Synonyms: 4,5-secobiotin; 6-(5-methyl-2-oxoimidazolidin-4-yl)hexanoate; 6-[2-oxo-5-(sulfanylmethyl)imidazolidin-4-yl]hexanoate; 9-mercaptodethiobiotin

MetaCyc CPD-5662

Formed in:
- Dethiobiotin + Sulfurated-Sulfur-Acceptors <=> H+ + 9-mercaptodesthiobiotin + Unsulfurated-Sulfur-Acceptors (rxn28314, EC 2.8.1.6)
- Dethiobiotin + S-donor <=> 2 H+ + 9-mercaptodesthiobiotin (rxn32660, EC 2.8.1.6)
- S-Adenosyl-L-methionine + Dethiobiotin + 2 Reduced-2Fe-2S-Ferredoxins + Sulfurated-Sulfur-Acceptors <=> L-Methionine + 5'-Deoxyadenosine + 9-mercaptodesthiobiotin + 2 Oxidized-2Fe-2S-Ferredoxins + Unsulfurated-Sulfur-Acceptors (rxn42847)
Consumed in:
- 9-mercaptodesthiobiotin => 2 H+ + BIOT (rxn28316, EC 2.8.1.6)
- 9-mercaptodesthiobiotin => S + Dethiobiotin (rxn30863)
- S-Adenosyl-L-methionine + 9-mercaptodesthiobiotin => L-Methionine + H+ + BIOT + 5'-Deoxyadenosine (rxn44707)